Organism: Escherichia coli K-12 MG1655
Source: EcoCyc 27.1

Reactions in order:
1. ADP + a reduced thioredoxin => dADP + an oxidized thioredoxin + H2O (EC 1.17.4.1)
   enzyme: ADP reductase, encoded by nrdB (b2235) + nrdA (b2234); evidence: experimental, PMID 357894. Note: Glutaredoxin may substitute for thioredoxin in the reaction.  The reduction of ADP by purified enzyme from Escherichia coli strain KK546 has been shown using a coupled spectrophotometric assay in which the oxidation of NADPH was measured [PMID 357894].
2. ADP + a reduced NrdH glutaredoxin-like protein => dADP + an oxidized NrdH glutaredoxin-like protein + H2O (EC 1.17.4.1)
   enzyme: 2'-deoxyadenosine 5'-diphosphate:oxidized NrdH glutaredoxin-like protein oxidoreductase, encoded by nrdF (b2676) + nrdE (b2675); evidence: computational, experimental, PMID 7809142, 16771665
3. dADP + ATP => dATP + ADP (EC 2.7.4.6)
   enzyme: dADP kinase, encoded by ndk (b2518); evidence: computational, PMID 4364654. Note: This reaction was demonstrated using enzyme purified from Salmonella enterica serovar Typhimurium (Salmonella typhimurium) [PMID 4364654].
   follows step 1
4. formate + ATP + H+ => CO2 + dATP + H2O (EC 1.1.98.6)
   enzyme: ATP reductase, encoded by nrdD (b4238); activated by dGTP; inhibited by dATP, dTTP; Km ATP 4000 µM; evidence: experimental, PMID 7929317

Genes (9): nrdB, nrdA, nrdF, nrdE, ndk, nrdD, trxC, trxA, nrdH

The pathway described above is: adenosine deoxyribonucleotides de novo biosynthesis II

Identifier: PWY-7220
Pathway class: Adenosine Deoxyribonucleotides De Novo Biosynthesis
Part of: superpathway of adenosine nucleotides de novo biosynthesis II
Linked pathways: ATP -> ATP biosynthesis; ADP -> adenosine ribonucleotides de novo biosynthesis
